Inhibition of JAK3 leading to impairment of T-Cell Dependent Antibody Response
Adverse outcome pathway 315, AOP-Wiki. Short name: Immune dysfunction induced by JAK3 inhibition
OECD status: Under Development

Abstract:
Signal transduction between immune-related cells depends in many cases on cytokines. The transduction involves cell surface cytokine receptors as well as direct cell-to-cell interaction. Cytokines influence the movement, proliferation, differentiation, and activation of lymphocytes and other leukocytes in a variety of ways. Some cytokine receptors require an activation step through a Janus-kinase (JAK)/signal transducer and activator of transcription (STAT) system. When cytokines bind to specific cytokine receptors, the receptors form dimers, which more closely resemble JAK molecules. JAK is activated and phosphorylates adjacent cytokine receptors. STATs bind to the phosphorylated receptor sites and are in turn phosphorylated by the activated JAK. The phosphorylated STAT is dimerized and translocated into the nucleus. There it binds to the promoter regions of cytokine genes, which initiates the transcription of these genes in the nucleus.
In mammals, four JAK families of enzymes (JAK1, JAK2, JAK3, and TYK2) and seven STATs (STAT1, STAT2, STAT3, STAT4, STAT5a, STAT5b, and STAT6) are utilized by more than 50 cytokines and growth factors to mediate intracellular signaling. In particular, pro-inflammatory cytokines such as interferon-γ (IFN-γ), interleukin-2 (IL-2), IL-4, IL-6, IL-13, IL-21, and IL-23 have been implicated in inflammatory diseases that utilize the JAK pathway. In addition, TH2 derived cytokines, including IL-31 and thymic stromal lymphopoietin (TSLP), are ligands for murine and human sensory nerves. These cytokines have critical roles in evoking itchiness. Because these cytokines also interact with JAK, several JAK inhibitors have received a lot of attention recently as therapeutic agents for major inflammatory diseases and pruritic diseases.
This proposed AOP consists of JAK3 inhibition as a MIE, blockade of STAT5 phosphorylation as the first key event (KE1), suppression of STAT5 binding to the promoter regions of cytokine genes as KE2, suppression of IL-4 production as KE3, and suppression of T cell dependent antibody response (TDAR) as an AO. This AOP especially focuses on the inhibition of JAK3, which is required for signal transduction by cytokines through the common γ chain of the receptors for IL-2, IL-4, IL-7, IL-9, IL-15, and IL-21. In the proposed AOP, JAK3 selective inhibitors that include PF-06651600 (CAS No: 1792180-81-4) and the 4-aminopiperidine-based compound RB1 are stressors. STAT5 that is phosphorylated by JAK3 forms a homo-dimer that translocate to the nucleus and induces expressions of genes, such as IL-4. Therefore, JAK3 inhibition leads to the suppressed binding of STAT5 to the promoter regions of cytokine genes and the subsequent suppression of IL-4 production. Thus, JAK/STAT regulation plays an important role in the TDAR. TDAR is frequently affected by immunosuppressive conditions and is a major endpoint in many preclinical immunotoxicity studies.

Events in order:
1. Molecular initiating event: Inhibition of JAK3 [molecular level]
2. Key event: Blockade of STAT5 phosphorylation [cellular level]
3. Key event: Suppression of STAT5 binding to cytokine gene promoters [cellular level]
4. Key event: Suppression of IL-4 production [cellular level]
5. Adverse outcome: Impairment of T-cell dependent antibody response [individual level]

Causal links:
- Inhibition of JAK3 -> Blockade of STAT5 phosphorylation (adjacent, evidence high, quantitative understanding high)
- Blockade of STAT5 phosphorylation -> Suppression of STAT5 binding to cytokine gene promoters (adjacent, evidence high, quantitative understanding high)
- Suppression of STAT5 binding to cytokine gene promoters -> Suppression of IL-4 production (adjacent, evidence high, quantitative understanding high)
- Suppression of IL-4 production -> Impairment of T-cell dependent antibody response (adjacent, evidence high, quantitative understanding high)

Prototypical stressors: PF-06651600 (CAS No：1792180-81-4),; RB1

Taxa (evidence): Homo sapiens (high), Mus musculus (high)
Life stages: All life stages (high)
Sex: Unspecific (high)

Background:
Although many stressors could inhibit JAK3 activity, this AOP is based on immunosuppression caused by the recently developed and highly selective JAK3 inhibitors PF-06651600 and RB1. A significant body of scientific literature has been published concerning these two inhibitors. We look forward to future amendments to this AOP with up-to-date information on other stressors, which will more precisely clarify the link between inhibition of JAK activity and impairment of TDAR. Since the JAK-STAT system is extremely important in controlling the immune system, chemicals that interfere with this pathway are expected to be immunotoxic substances. Therefore, this AOP is extremely important for understanding the overall mechanism of immunotoxicity.

Regulatory relevance (Impairment of T-cell dependent antibody response):
TDAR is considered to be the most important endpoint of immunotoxicity, because T cells, B cells, and antigen-presenting cells, such as dendritic cells, are involved in inducing and developing TDAR. Thus, changes in any of these immune cell populations can influence TDAR.
The ICH S8 immunotoxicity testing guideline on pharmaceuticals recommends that TDAR can be evaluated whenever the target cells of immunotoxicity are not clear based on pharmacology and findings in standard toxicity studies. For the assessment of pesticides, the United States Environmental Protection Agency Office of Prevention, Pesticides and Toxic Substances 870.7800 immunotoxicity testing guideline recommends TDAR using SRBC.
Finally, the draft Food and Drug Administration guidance of nonclinical safety evaluation for immunotoxicology recommends the TDAR assay.

Overall assessment:
JAKs are a family of nonreceptor tyrosine kinases and consist of four members: JAK1, JAK2, JAK3, and Tyk2 (Johnston, et al. 1994). All four mediate signals initiated by cytokines through interactions with receptors for IL-2, IL-5, IL-7, IL-9, and IL-15 via the common γ chain (Witthuhn, et al. 1994). Different studies have shown that JAK3 is widely expressed in different organs (Witthuhn, et al. 1994). Previous studies with IL-2Rγ-null mice showed that JAK3 is related to the development of spontaneous inflammatory bowel disease symptoms (Miyazaki, et al. 1994). Moreover, abnormal activation of JAK3 was associated with human hematology (Ihle, et al. 1997), indicating that a tight balance of its activity is essential for normal hematopoietic development.
Although JAK1, JAK2, and Tyk2 are widely expressed, JAK3 is predominantly expressed in hematopoietic cells and is associated only with the common γ chain of the IL-2, IL-4, IL-7, IL-9, and IL-15 receptors (Nosaka, et al. 1995). IL-4 is a very well-known cytokine that is crucial in the polarization of naïve T cells to type 2 helper T cells. IL-4 plays a major role in the growth and proliferation of many immune cells, such as natural killer (NK) cells and T cells (Dhupkar and Gordon 2017). Homozygous mutant mice harboring a disrupted JAK3 gene display profound reductions in thymocytes and severe B cell and T cell lymphopenia, similar to severe combined immunodeficiency disease (SCID), and functionally deficient residual T cells and B cells. Thus, JAK3 plays a critical role in γ chain signaling and lymphoid development.

Domain of applicability:
The proposed AOP involves inhibition of JAK activity, which leads to suppression of TDAR independent of life stage, sex, or age. Since JAK3 inhibitors (PF-06651600, RB1) are currently under phase 2 clinical evaluation for the treatment of rheumatoid arthritis, the AOP appears to be applicable to all life stages. JAK3 inhibitor-induced outcomes in humans are mimicked by similar responses in a variety of animal models, including non-human primates and rodents. Thus, immunosuppression induced by inhibition of JAK3 activity is considered to occur across a variety of mammalian species. For example, PF-06651600 was reported to reduce paw swelling with an unbound EC50 of 169 nM in rat adjuvant-induced arthritis. Similarly, PF-06651600 significantly reduced disease severity in an experimental autoimmune encephalomyelitis mouse model at 30 or 100 mg/kg or prophylactically at 20 and 60 mg/kg. PF-06651600 will be evaluated in clinical trials (Telliez, et al. 2016).

Essentiality of the key events:
MIE: Inhibition of JAK3
JAK3 was initially identified (Johnston, et al. 1994, Witthuhn, et al. 1994) in studies designed to identify the JAK family member involved in the signaling of a group of cytokines with shared utilization of the γ chain first identified in the IL-2 receptor complex. It was subsequently demonstrated that JAK3 physically associates with the γ chain and is activated in a receptor complex that also contains JAK1, which associates with the ligand-specific α or β chain of the receptors (Miyazaki, et al. 1994). JAK3 is somewhat unique within the JAK family in that it is predominantly expressed in hematopoietic cells and is only activated in response to cytokines that use the γ chain (Ihle, et al. 1997). The phenotype of the JAK3 deletion mice is striking, with a range of deficiencies that collectively constitute SCID (Nosaka, et al. 1995, Thomis, et al. 1995). At the same time, two groups identified individuals that lacked JAK3 and exhibited somatically acquired SCID (Macchi, et al. 1995, Russell, et al. 1995). One of the most striking components of the phenotype are the dramatic reductions in both the T and B-cell lineages. Comparable reductions are seen in mice that lack IL-7 (von Freeden-Jeffry, et al. 1995), the IL-7 receptor α chain (Peschon, et al. 1994), or the γ chain. Despite the reduced numbers, the cells that do develop are phenotypically normal. These results are consistent with the hypothesis that activation of JAK3 is critical in the expansion, but not differentiation, of early lymphoid lineage-committed cells. In addition to the reduced numbers, the differentiated lymphoid cells that are generated fail to respond to the spectrum of cytokines that utilize the γ chain and activate JAK3 normally. In addition, there are other examples of JAK3 mutant mice. Primary immunodeficiencies (PIDs) are inborn errors that cause developmental and/or functional defects in the immune system (Picard, et al. 2015). PIDs are usually rare and monogenic. They present clinically with a broad array of phenotypes, including increased susceptibility to infection. One of the most deadly categories of PID is SCID. SCID is invariably caused by severe developmental and/or functional defects of T lymphocytes. However, SCID may also present with variable defects of B and/or NK cells. The B6.Cg-Nr1d1tm1Ven/LazJ mouse line harbors a spontaneous mutation in JAK3, which generates the SCID phenotype (Robinette, et al. 2018). STAT5 plays a major role in regulating vital cellular functions, such as proliferation, differentiation, and apoptosis of hematopoietic and immune cells (Rani and Murphy 2016, Wittig and Groner 2005). The activation of STAT5 is transient and tightly regulated in normal cells (Quezada Urban, et al. 2018). The transcription factor STAT5 is expressed in all lymphocytes and plays a key role in multiple aspects of lymphocyte development and function (Owen and Farrar 2017). STAT5 was initially identified as a transcription factor activated by prolactin in mammary gland epithelial cells (Schmitt-Ney, et al. 1992, Wakao, et al. 1992). Subsequent studies identified STAT5 binding activity in T cells (Beadling, et al. 1994). Other authors described that the expression of STAT5 in multiple cell types and its’ activation by a number of cytokines, including the common γ-chain-dependent cytokines IL-2, IL-4, IL-7, IL-13, and IL-15 (Lin, et al. 1995).
KE | description
KE1: Blockade of STAT5 phosphorylation | STAT5 refer to two proteins that share 94% structural homology and are transcribed from separate genes, STAT5A and STAT5B. Binding of these extracellular ligands to their target receptors induces the activation of receptor-associated JAK kinases that phosphorylate key tyrosine residues within the receptor, providing docking sites for the SRC homology 2 (SH2) domains of the inactive cytoplasmic STAT5 monomers. STAT5 is then phosphorylated at specific tyrosine residues, either Y694 (STAT5A) or Y699 (STAT5B) of the C-terminus. Subsequently, STAT5 undergoes a conformational change and phosphorylated STAT5 monomers form either homo- or hetero- STAT5X-STATX dimers through reciprocal phosphotyrosine–SH2 interactions (Cumaraswamy, et al. 2014, Tothova, et al. 2021). This means that STAT5 will never be activated without this phosphorylation step.
KE2: Suppression of STAT5 binding to cytokine gene promoters | Activated STAT5 dimers translocate to the nucleus, where they bind to STAT5 DNA response elements inducing transcription of genes involved in proliferation, cell differentiation, inflammation (cytokines) and cell survival. Since the STAT5 monomer does not bind directly to the DNA element, inhibiting the STAT5 phosphorylation step suppresses STAT5 activity.
KE3: Suppression of IL-4 production | The observation that STAT5 is activated by multiple cytokines in T cells suggests that it might play a critical role in the development and/or function of these cells. Disruption of the Stat5a gene or Stat5b gene reportedly resulted in relatively modest phenotypes. For example, Stat5a-/- mice displayed defects in mammary gland development and lactation, while Stat5b-/- mice displayed defects in response to growth hormone in male mice and NK cell proliferation (Imada, et al. 1998, Liu, et al. 1997). To determine whether combined deletion of Stat5a and Stat5b might result in more profound immunodeficiencies, subsequent studies deleted the first coding exons of both Stat5a and Stat5b. This intervention resulted in the production of truncated forms of STAT5a and STAT5b, which acted as functional hypomorphs. These mice had surprisingly mild defects in lymphocyte development, although T cells were grossly dysfunctional as they could no longer proliferate in response to IL-2 (Moriggl, et al. 1999, Teglund, et al. 1998). Finally, complete deletion of Stat5a and Stat5b using Cre-LoxP approaches demonstrated that STAT5a and STAT5b are absolutely required for lymphocyte development, as Stat5a/b-/- mice had profound blocks in lymphocyte development, which mimicked that observed in Il7r-/- mice (Cui, et al. 2004, Yao, et al. 2006). These studies definitively demonstrated the retention of appreciable STAT5 function in STAT5 hypomorph mice. Thus, T cell damage due to STAT5 deficiency or inactivation leads to suppression of the production of cytokines such as IL-4.
AOP: Impairment of T cell dependent antibody response (Immune dysfunction)

Weight of evidence:
T cell development is mainly regulated by the JAK-STAT system. JAK3 deficiency in T cells induces multiple types of immunosuppression, including TDAR.
JAK3-deficient mice reportedly displayed profound reductions in thymocytes and severe B cell and T cell lymphopenia, similar to SCID disease. The residual T cells and B cells were functionally deficient (Peschon, et al. 1994).
Mice lacking JAK3 also showed a severe block in B cell development at the pre-B stage in the bone marrow. In contrast, although the thymuses of these mice were small, T cell maturation progressed relatively normally. In response to mitogenic signals, peripheral T cells in JAK3-deficient mice did not proliferate and secreted small amounts of IL-4. These data demonstrate that JAK3 is critical for the progression of B cell development in the bone marrow and for the functional competence of mature T cells (Nosaka, et al. 1995).
Furthermore, the abnormal architecture of lymphoid organs suggested the involvement of JAK3 in epithelial cells. T cells that developed in the mutant mice did not respond to IL-2, IL-4, or IL-7 (Ito, et al. 2017).
PF-06651600 and RB1 specifically inhibit JAK3 with over 100-fold preference over JAK2, JAK1, and TYK2 in kinase assays. Reduced inflammation and associated pathology have been described in collagen-induced arthritis mice. Importantly, the administration of PF-06651600 or RB1 results in decreased pro-inflammatory cytokines and JAK3 and STAT phosphorylation in mice. The findings suggest that the inhibition of JAK3/STAT signaling is closely correlated with the induction of multiple types of immunosuppression, including TDAR.

Known modulating factors:
Modulating Factor (MF) | Influence or Outcome | KER(s) involved
| |

Quantitative considerations:
KER1 (MIE => KE1)：
Treatment with the highly selective JAK3 inhibitor PF-06651600 or RB1 suppresses the complex formation of STAT5 in the nucleus. IL-2 stimulates STAT5 and induces tyrosine phosphorylation of STAT5 (Wakao, et al. 1995). RB1 inhibits the phosphorylation of STAT5 elicited by IL-2, as evidenced by an IC50 value of 31 nM in the peripheral blood mononuclear cells (PBMCs) of humans. PBMCs isolated from the buffy coats of healthy volunteers by density gradient centrifugation on Lymphoprep were cultured in complete RPMI 1640 medium (containing 10% fetal bovine serum, 100 μg/mL streptomycin and 100 U/mL penicillin) plus 10 μg/mL lectin phytohemagglutinin (PHA) for 3 days. The cells were then treated with recombinant human IL-6 (400 ng/mL), recombinant human IL-2 (100 ng/mL), or recombinant human granulocyte-macrophage colony-stimulating factor (GM-CSF; 50 ng/mL) at 37°C for 20 min. To terminate the stimulation, the cells were fixed with Lyse/Fix Buffer and then incubated with 100% methanol for 30 min. The cells were incubated with anti-pSTAT3 and anti-CD4 antibodies, or anti-pSTAT5 and anti-CD4 antibodies at 4°C overnight, washed twice with PBS, and analyzed with by flow cytometry (Ju, et al. 2011).
The fluorescence intensity of phospho-STAT5 in CD3-positive lymphocytes was observed to increase upon incubation of peripheral blood with IL-2. Peficitinib inhibited STAT5 phosphorylation in a concentration-dependent manner with a mean IC50 of 124 nM (101 and 147 nM for two rats). Additionally, the effect of peficitinib on IL-2 stimulated STAT5 phosphorylation in human peripheral T cells was evaluated. Parallel with the results in rats, the fluorescence intensity of phospho-STAT5 in CD3-positive lymphocytes increased in human peripheral blood after adding IL-2. Peficitinib inhibited STAT5 phosphorylation in a concentration-dependent manner with a mean IC50 of 127 nM in human lymphocytes (Ito, et al. 2017).
KER2 (KE1 => KE2)：
STAT5 can be activated and phosphorylated by cytokines, such as IL-2 and IL-15. Tyrosine phosphorylation of STAT5 is important for the dimerization of STAT5 (Wakao, et al. 1995). The STAT5 dimer has an identical DNA binding specificity and immunoreactivity.
KER3 (KE2 => KE3)：
STAT5 is phosphorylated by JAK kinases, allowing its dimerization and translocation into the nucleus where it can bind to its specific DNA binding sites. Electrophoretic mobility shift assay (EMSA) data revealed that IL-2 activation induced STAT5 dimerization and DNA binding to the gamma interferon activated site (GAS) motif in the IL-4 receptor alpha promoter region (John, et al. 1999). Other EMSA data showed that dexamethasone (10-6 M) inhibited STAT5 DNA binding in mononuclear cells in a dose-dependent fashion at dexamethasone concentrations of 10-8 to 10-7 M (Bianchi, et al. 2000). Dexamethasone could inhibit tyrosine phosphorylation, and nuclear translocation of STAT5 in primary T cells. The mechanism of inhibition involved suppression of IL-2 receptor and JAK3 expression.
KER4 (KE3 => AO)：
Binding of IL-4 to the T cell receptor induces proliferation and differentiation into Th2 cells. Th2 cells assist B cells and promote class switching from IgM to IgG1 and IgE. Therefore, the suppression of IL-4 production leads to impairment of TDAR.
In co-cultured human T and B cells stimulated with anti-CD3 monoclonal antibody, the calcineurin inhibitors (CNIs) FK506 and cyclosporin A (CsA) lowered the levels of T cell cytokines, including IL-2 and IL-4, and inhibited IgM and IgG production in a dose-dependent manner (Heidt, et al. 2010).
The collective results demonstrate the quantitative relationships between the inhibition of IL-4 by specific antibodies or CNI and suppression of antibody production.
1. Support for Biological Plausibility of KER |
MIE => KE1: Inhibition of JAK3 to blockade of STAT5 phosphorylation | Biological Plausibility of the MIE => KE1 is Strong. Rationale: Administration of PF-06651600 or RB1 results in decreased pro-inflammatory cytokines and JAK3 and STAT phosphorylation in mice.
KE1 => KE2: Blockade of STAT5 phosphorylation to suppression of STAT5 binding to cytokine gene promoters | Biological Plausibility of the KE1 => KE2 is Strong. Rationale: STAT5 plays a major role in regulating vital cellular functions, such as proliferation, differentiation, and apoptosis of hematopoietic and immune cells. STAT5 is activated by phosphorylation of a single constituent tyrosine residue (Y694) and is negatively regulated by dephosphorylation. A wide variety of growth factors and cytokines can activate STAT5 through the JAK-STAT pathway. The activation of STAT5 is transient and tightly regulated in normal cells.
KE2 => KE3: Suppression of STAT5 binding to cytokine gene promoters to impairment of T cell dependent antibody response (Immune dysfunction) | Biological Plausibility of the KE2 => KE3 is strong. Rationale: In response to mitogenic signals, peripheral T cells in JAK3-deficient mice did not proliferate and secreted small amounts of IL-4. These data demonstrate that JAK3 is critical for the progression of B cell development in the bone marrow and for the functional competence of mature T cells.
KE3 => AO: Suppression, IL-4 production to impairment, T cell dependent Antibody response | Biological Plausibility of the KE3 => KE4 is strong. Rationale: In T cells, binding of IL-4 to its receptor induces proliferation and differentiation into Th2 cells. Th2 cells provide help for B cells and promote class switching from IgM to IgG1 and IgE. Therefore, the suppression of IL-4 production leads to the impairment of TDAR.
2. Support for Essentiality of AOP | Rationale for Essentiality of KEs in the AOP is strong:
3. Empirical Support for KERs |
MIE => KE1: Inhibition of JAK3 to blockade of STAT5 phosphorylation | Empirical Support of the MIE => KE1 is strong. Rationale: Treatment with the highly selective JAK3 inhibitor PF-06651600 or RB1 suppresses the complex formation of STAT5 in the nucleus. IL-2 stimulates STAT5 and induces tyrosine phosphorylation of STAT5. RB1 inhibits the phosphorylation of STAT5 elicited by IL-2, as evidenced by an IC50 value of 31 nM in the peripheral blood mononuclear cells (PBMCs) of humans. PBMCs isolated from the buffy coats of healthy volunteers by density gradient centrifugation on Lymphoprep were cultured in complete RPMI 1640 medium (containing 10% fetal bovine serum, 100 μg/mL streptomycin and 100 U/mL penicillin) plus 10 μg/mL lectin phytohemagglutinin (PHA) for 3 days. The cells were then treated with recombinant human IL-6 (400 ng/mL), recombinant human IL-2 (100 ng/mL), or recombinant human granulocyte-macrophage colony-stimulating factor (GM-CSF; 50 ng/mL) at 37°C for 20 min. To terminate the stimulation, the cells were fixed with Lyse/Fix Buffer and then incubated with 100% methanol for 30 min. The cells were incubated with anti-pSTAT3 and anti-CD4 antibodies, or anti-pSTAT5 and anti-CD4 antibodies at 4°C overnight, washed twice with PBS, and analyzed with by flow cytometry. The fluorescence intensity of phospho-STAT5 in CD3-positive lymphocytes was observed to increase upon incubation of peripheral blood with IL-2. Peficitinib inhibited STAT5 phosphorylation in a concentration-dependent manner with a mean IC50 of 124 nM (101 and 147 nM for two rats). Additionally, the effect of peficitinib on IL-2 stimulated STAT5 phosphorylation in human peripheral T cells was evaluated. Parallel with the results in rats, the fluorescence intensity of phospho-STAT5 in CD3-positive lymphocytes increased in human peripheral blood after adding IL-2. Peficitinib inhibited STAT5 phosphorylation in a concentration-dependent manner with a mean IC50 of 127 nM in human lymphocytes.
KE1 => KE2: Blockade of STAT5 phosphorylation to suppression of STAT5 binding to cytokine gene promoters | Empirical Support of the KE1 => KE2 is strong. Rationale: STAT5 can be activated and phosphorylated by cytokines, such as IL-2 and IL-15. Tyrosine phosphorylation of STAT5 is important for the dimerization of STAT5. The STAT5 dimer has an identical DNA binding specificity and immunoreactivity.
KE2 => KE3: Suppression of STAT5 binding to cytokine gene promoters to impairment of T cell dependent antibody response (Immune dysfunction) | Empirical Support of the KE2 => KE3 is strong. Rationale: STAT5 is phosphorylated by JAK kinases, allowing its dimerization and translocation into the nucleus where it can bind to its specific DNA binding sites. Electrophoretic mobility shift assay (EMSA) data revealed that IL-2 activation induced STAT5 dimerization and DNA binding to the gamma interferon activated site (GAS) motif in the IL-4 receptor alpha promoter region. Other EMSA data showed that dexamethasone (10-6 M) inhibited STAT5 DNA binding in mononuclear cells in a dose-dependent fashion at dexamethasone concentrations of 10-8 to 10-7 M. Dexamethasone could inhibit tyrosine phosphorylation, and nuclear translocation of STAT5 in primary T cells. The mechanism of inhibition involved suppression of IL-2 receptor and JAK3 expression.
KE3 => AO: Suppression, IL-4 production to impairment, T cell dependent Antibody response | Empirical Support of the KE3 => KE4 is strong. Rationale: Binding of IL-4 to the T cell receptor induces proliferation and differentiation into Th2 cells. Th2 cells assist B cells and promote class switching from IgM to IgG1 and IgE. Therefore, the suppression of IL-4 production leads to impairment of TDAR. In co-cultured human T and B cells stimulated with anti-CD3 monoclonal antibody, the calcineurin inhibitors (CNIs) FK506 and cyclosporin A (CsA) lowered the levels of T cell cytokines, including IL-2 and IL-4, and inhibited IgM and IgG production in a dose-dependent manner. The collective results demonstrate the quantitative relationships between the inhibition of IL-4 by specific antibodies or CNI and suppression of antibody production.

References:
Beadling C, Guschin D, Witthuhn BA, Ziemiecki A, Ihle JN, Kerr IM, Cantrell DA. 1994. Activation of JAK kinases and STAT proteins by interleukin-2 and interferon alpha, but not the T cell antigen receptor, in human T lymphocytes. EMBO J 13:5605-5615.
Bianchi M, Meng C, Ivashkiv LB. 2000. Inhibition of IL-2-induced Jak-STAT signaling by glucocorticoids. Proc Natl Acad Sci U S A 97:9573-9578. DOI: 10.1073/pnas.160099797.
Cui Y, Riedlinger G, Miyoshi K, Tang W, Li C, Deng CX, Robinson GW, Hennighausen L. 2004. Inactivation of Stat5 in mouse mammary epithelium during pregnancy reveals distinct functions in cell proliferation, survival, and differentiation. Mol Cell Biol 24:8037-8047. DOI: 10.1128/MCB.24.18.8037-8047.2004.
Cumaraswamy AA, Lewis AM, Geletu M, Todic A, Diaz DB, Cheng XR, Brown CE, Laister RC, Muench D, Kerman K, Grimes HL, Minden MD, Gunning PT. 2014. Nanomolar-Potency Small Molecule Inhibitor of STAT5 Protein. ACS Med Chem Lett 5:1202-1206. DOI: 10.1021/ml500165r.
Dhupkar P, Gordon N. 2017. Interleukin-2: Old and New Approaches to Enhance Immune-Therapeutic Efficacy. Adv Exp Med Biol 995:33-51. DOI: 10.1007/978-3-319-53156-4_2.
Heidt S, Roelen DL, Eijsink C, Eikmans M, van Kooten C, Claas FH, Mulder A. 2010. Calcineurin inhibitors affect B cell antibody responses indirectly by interfering with T cell help. Clin Exp Immunol 159:199-207. DOI: 10.1111/j.1365-2249.2009.04051.x.
Ihle JN, Nosaka T, Thierfelder W, Quelle FW, Shimoda K. 1997. Jaks and Stats in cytokine signaling. Stem Cells 15 Suppl 1:105-111; discussion 112. DOI: 10.1002/stem.5530150814.
Imada K, Bloom ET, Nakajima H, Horvath-Arcidiacono JA, Udy GB, Davey HW, Leonard WJ. 1998. Stat5b is essential for natural killer cell-mediated proliferation and cytolytic activity. J Exp Med 188:2067-2074.
Ito M, Yamazaki S, Yamagami K, Kuno M, Morita Y, Okuma K, Nakamura K, Chida N, Inami M, Inoue T, Shirakami S, Higashi Y. 2017. A novel JAK inhibitor, peficitinib, demonstrates potent efficacy in a rat adjuvant-induced arthritis model. J Pharmacol Sci 133:25-33. DOI: 10.1016/j.jphs.2016.12.001.
John S, Vinkemeier U, Soldaini E, Darnell JE, Jr., Leonard WJ. 1999. The significance of tetramerization in promoter recruitment by Stat5. Mol Cell Biol 19:1910-1918.
Johnston JA, Bacon CM, Finbloom DS, Rees RC, Kaplan D, Shibuya K, Ortaldo JR, Gupta S, Chen YQ, Giri JD, et al. 1995. Tyrosine phosphorylation and activation of STAT5, STAT3, and Janus kinases by interleukins 2 and 15. Proc Natl Acad Sci U S A 92:8705-8709.
Johnston JA, Kawamura M, Kirken RA, Chen YQ, Blake TB, Shibuya K, Ortaldo JR, McVicar DW, O'Shea JJ. 1994. Phosphorylation and activation of the Jak-3 Janus kinase in response to interleukin-2. Nature 370:151-153. DOI: 10.1038/370151a0.
Ju W, Zhang M, Jiang JK, Thomas CJ, Oh U, Bryant BR, Chen J, Sato N, Tagaya Y, Morris JC, Janik JE, Jacobson S, Waldmann TA. 2011. CP-690,550, a therapeutic agent, inhibits cytokine-mediated Jak3 activation and proliferation of T cells from patients with ATL and HAM/TSP. Blood 117:1938-1946. DOI: 10.1182/blood-2010-09-305425.
Liao W, Schones DE, Oh J, Cui Y, Cui K, Roh TY, Zhao K, Leonard WJ. 2008. Priming for T helper type 2 differentiation by interleukin 2-mediated induction of interleukin 4 receptor alpha-chain expression. Nat Immunol 9:1288-1296. DOI: 10.1038/ni.1656.
Lin JX, Migone TS, Tsang M, Friedmann M, Weatherbee JA, Zhou L, Yamauchi A, Bloom ET, Mietz J, John S, et al. 1995. The role of shared receptor motifs and common Stat proteins in the generation of cytokine pleiotropy and redundancy by IL-2, IL-4, IL-7, IL-13, and IL-15. Immunity 2:331-339.
Liu X, Robinson GW, Wagner KU, Garrett L, Wynshaw-Boris A, Hennighausen L. 1997. Stat5a is mandatory for adult mammary gland development and lactogenesis. Genes Dev 11:179-186.
Macchi P, Villa A, Giliani S, Sacco MG, Frattini A, Porta F, Ugazio AG, Johnston JA, Candotti F, O'Shea JJ, et al. 1995. Mutations of Jak-3 gene in patients with autosomal severe combined immune deficiency (SCID). Nature 377:65-68. DOI: 10.1038/377065a0.
Miyazaki T, Kawahara A, Fujii H, Nakagawa Y, Minami Y, Liu ZJ, Oishi I, Silvennoinen O, Witthuhn BA, Ihle JN, et al. 1994. Functional activation of Jak1 and Jak3 by selective association with IL-2 receptor subunits. Science 266:1045-1047.
Moriggl R, Topham DJ, Teglund S, Sexl V, McKay C, Wang D, Hoffmeyer A, van Deursen J, Sangster MY, Bunting KD, Grosveld GC, Ihle JN. 1999. Stat5 is required for IL-2-induced cell cycle progression of peripheral T cells. Immunity 10:249-259.
Nosaka T, van Deursen JM, Tripp RA, Thierfelder WE, Witthuhn BA, McMickle AP, Doherty PC, Grosveld GC, Ihle JN. 1995. Defective lymphoid development in mice lacking Jak3. Science 270:800-802.
Owen DL, Farrar MA. 2017. STAT5 and CD4 (+) T Cell Immunity. F1000Res 6:32. DOI: 10.12688/f1000research.9838.1.
Peschon JJ, Morrissey PJ, Grabstein KH, Ramsdell FJ, Maraskovsky E, Gliniak BC, Park LS, Ziegler SF, Williams DE, Ware CB, Meyer JD, Davison BL. 1994. Early lymphocyte expansion is severely impaired in interleukin 7 receptor-deficient mice. J Exp Med 180:1955-1960.
Picard C, Al-Herz W, Bousfiha A, Casanova JL, Chatila T, Conley ME, Cunningham-Rundles C, Etzioni A, Holland SM, Klein C, Nonoyama S, Ochs HD, Oksenhendler E, Puck JM, Sullivan KE, Tang ML, Franco JL, Gaspar HB. 2015. Primary Immunodeficiency Diseases: an Update on the Classification from the International Union of Immunological Societies Expert Committee for Primary Immunodeficiency 2015. J Clin Immunol 35:696-726. DOI: 10.1007/s10875-015-0201-1.
Quezada Urban R, Diaz Velasquez CE, Gitler R, Rojo Castillo MP, Sirota Toporek M, Figueroa Morales A, Moreno Garcia O, Garcia Esquivel L, Torres Mejia G, Dean M, Delgado Enciso I, Ochoa Diaz Lopez H, Rodriguez Leon F, Jan V, Garzon Barrientos VH, Ruiz Flores P, Espino Silva PK, Haro Santa Cruz J, Martinez Gregorio H, Rojas Jimenez EA, Romero Cruz LE, Mendez Catala CF, Alvarez Gomez RM, Fragoso Ontiveros V, Herrera LA, Romieu I, Terrazas LI, Chirino YI, Frecha C, Oliver J, Perdomo S, Vaca Paniagua F. 2018. Comprehensive Analysis of Germline Variants in Mexican Patients with Hereditary Breast and Ovarian Cancer Susceptibility. Cancers (Basel) 10. DOI: 10.3390/cancers10100361.
Rani A, Murphy JJ. 2016. STAT5 in Cancer and Immunity. J Interferon Cytokine Res 36:226-237. DOI: 10.1089/jir.2015.0054.
Robinette ML, Cella M, Telliez JB, Ulland TK, Barrow AD, Capuder K, Gilfillan S, Lin LL, Notarangelo LD, Colonna M. 2018. Jak3 deficiency blocks innate lymphoid cell development. Mucosal Immunol 11:50-60. DOI: 10.1038/mi.2017.38.
Russell SM, Tayebi N, Nakajima H, Riedy MC, Roberts JL, Aman MJ, Migone TS, Noguchi M, Markert ML, Buckley RH, O'Shea JJ, Leonard WJ. 1995. Mutation of Jak3 in a patient with SCID: essential role of Jak3 in lymphoid development. Science 270:797-800.
Schmitt-Ney M, Happ B, Hofer P, Hynes NE, Groner B. 1992. Mammary gland-specific nuclear factor activity is positively regulated by lactogenic hormones and negatively by milk stasis. Mol Endocrinol 6:1988-1997. DOI: 10.1210/mend.6.12.1491685.
Teglund S, McKay C, Schuetz E, van Deursen JM, Stravopodis D, Wang D, Brown M, Bodner S, Grosveld G, Ihle JN. 1998. Stat5a and Stat5b proteins have essential and nonessential, or redundant, roles in cytokine responses. Cell 93:841-850.
Telliez JB, Dowty ME, Wang L, Jussif J, Lin T, Li L, Moy E, Balbo P, Li W, Zhao Y, Crouse K, Dickinson C, Symanowicz P, Hegen M, Banker ME, Vincent F, Unwalla R, Liang S, Gilbert AM, Brown MF, Hayward M, Montgomery J, Yang X, Bauman J, Trujillo JI, Casimiro-Garcia A, Vajdos FF, Leung L, Geoghegan KF, Quazi A, Xuan D, Jones L, Hett E, Wright K, Clark JD, Thorarensen A. 2016. Discovery of a JAK3-Selective Inhibitor: Functional Differentiation of JAK3-Selective Inhibition over pan-JAK or JAK1-Selective Inhibition. ACS Chem Biol 11:3442-3451. DOI: 10.1021/acschembio.6b00677.
Thomis DC, Gurniak CB, Tivol E, Sharpe AH, Berg LJ. 1995. Defects in B lymphocyte maturation and T lymphocyte activation in mice lacking Jak3. Science 270:794-797.
Tothova Z, Tomc J, Debeljak N, Solar P. 2021. STAT5 as a Key Protein of Erythropoietin Signalization. Int J Mol Sci 22. DOI: 7109 [pii]10.3390/ijms22137109ijms22137109 [pii].
von Freeden-Jeffry U, Vieira P, Lucian LA, McNeil T, Burdach SE, Murray R. 1995. Lymphopenia in interleukin (IL)-7 gene-deleted mice identifies IL-7 as a nonredundant cytokine. J Exp Med 181:1519-1526.
Wakao H, Harada N, Kitamura T, Mui AL, Miyajima A. 1995. Interleukin 2 and erythropoietin activate STAT5/MGF via distinct pathways. EMBO J 14:2527-2535.
Wakao H, Schmitt-Ney M, Groner B. 1992. Mammary gland-specific nuclear factor is present in lactating rodent and bovine mammary tissue and composed of a single polypeptide of 89 kDa. J Biol Chem 267:16365-16370.
Willerford DM, Chen J, Ferry JA, Davidson L, Ma A, Alt FW. 1995. Interleukin-2 receptor alpha chain regulates the size and content of the peripheral lymphoid compartment. Immunity 3:521-530.
Witthuhn BA, Silvennoinen O, Miura O, Lai KS, Cwik C, Liu ET, Ihle JN. 1994. Involvement of the Jak-3 Janus kinase in signalling by interleukins 2 and 4 in lymphoid and myeloid cells. Nature 370:153-157. DOI: 10.1038/370153a0.
Wittig I, Groner B. 2005. Signal transducer and activator of transcription 5 (STAT5), a crucial regulator of immune and cancer cells. Curr Drug Targets Immune Endocr Metabol Disord 5:449-463.
Yao Z, Cui Y, Watford WT, Bream JH, Yamaoka K, Hissong BD, Li D, Durum SK, Jiang Q, Bhandoola A, Hennighausen L, O'Shea JJ. 2006. Stat5a/b are essential for normal lymphoid development and differentiation. Proc Natl Acad Sci U S A 103:1000-1005. DOI: 10.1073/pnas.0507350103.
Zhu J, Cote-Sierra J, Guo L, Paul WE. 2003. Stat5 activation plays a critical role in Th2 differentiation. Immunity 19:739-748. DOI: 10.1016/s1074-7613(03)00292-9.
Zhu J, Min B, Hu-Li J, Watson CJ, Grinberg A, Wang Q, Killeen N, Urban JF, Jr., Guo L, Paul WE. 2004. Conditional deletion of Gata3 shows its essential function in T(H)1-T(H)2 responses. Nat Immunol 5:1157-1165. DOI: 10.1038/ni1128.